Pathway figure: The activation of Yes-associated protein (YAP) and the transcriptional coactivator with PDZ-binding motif (TAZ) in epithelial cells and fibroblasts
Paper: YAP/TAZ Signaling as a Molecular Link between Fibrosis and Cancer. Satoshi Noguchi, et al. Int J Mol Sci. 2018 Nov;19(11):3674. PMC6274979, F1
Possible Homo sapiens genes, matched automatically to the figure's text: AXL, AREG, CCND1, BIRC5, BCL2L1

Caption: The activation of Yes-associated protein (YAP) and the transcriptional coactivator with PDZ-binding motif (TAZ) in epithelial cells and fibroblasts. In epithelial cells, the disruption of cell polarity, loss of cell contact, and increased cell stress signals activate YAP/TAZ, which promotes cell proliferation and the epithelial–mesenchymal transition (EMT), and inhibits apoptosis. In contrast, in fibroblasts, YAP/TAZ act as sensors of extracellular matrix (ECM) stiffness through the mechanotransduction pathway. YAP/TAZ also stimulate the production of fibrogenic factors and ECM proteins and enhance cell contraction. This process promotes tissue stiffness, thus forming a feed-forward loop of fibroblast activation and tissue fibrosis. YAP/TAZ can also be activated in epithelial cells of fibrotic tissues due to increased ECM stiffness.
